USHBP1: innate immunity interactions
Curated in InnateDB. Organism: Homo sapiens.

ATP5O interacts with USHBP1 (physical association). two hybrid, PMID 25416956
IL16 interacts with USHBP1 (physical association). two hybrid, PMID 16189514
USHBP1 interacts with BET1 (physical association). pull down, T cell, embryonic kidney cell line, PMID 16189514; affinity chromatography technology, PMID 16189514
USHBP1 interacts with EXOC8 (physical association). pull down, T cell, embryonic kidney cell line, PMID 16189514; affinity chromatography technology, PMID 16189514
USHBP1 interacts with NOC4L (physical association). pull down, T cell, embryonic kidney cell line, PMID 16189514; affinity chromatography technology, PMID 16189514
USHBP1 interacts with SERTAD3 (physical association). pull down, T cell, embryonic kidney cell line, PMID 16189514; affinity chromatography technology, PMID 16189514